Curated chemical-gene interactions, Comparative Toxicogenomics Database
Organism: Rattus norvegicus

Effects on cell and tissue processes:
- the compound results in decreased adipose tissue development, in Adipocytes (PMID 16197920)

Compound: Disintegrins (MeSH D019483)
